Organism: Saccharomyces cerevisiae S288C
Source: YeastPathways SGD 22.5

Steps:
1. H+ + pyruvate => acetaldehyde + CO2 (EC 4.1.1.1)
   enzyme: pyruvate decarboxylase, encoded by PDC5 (YLR134W); evidence: experimental, PMID 10234824
   enzyme: pyruvate carboxy-lyase, encoded by PDC1 (YLR044C); evidence: experimental, PMID 8828822. Note: PDC1 is one of five 2-oxo acid decarboxylases (PDC1, PDC5, PDC6, ARO10, and THI3) involved in amino acid catabolism in yeast via pathways known as the Ehrlich pathways. In these pathways, the amino acids are first transaminated to the corresponding 2-oxo acids, which are then decarboxylated by one or more of these decarboxylases to aldehydes. The aldehydes, in turn, are converted to alcohols, collectively known as fusel alcohols [PMID 12499363]. It was shown that either one of these 5 decarboxylases is sufficient to allow the catabolism of L-isoleucine to 2-methylbutanol [PMID 10753893].
   enzyme: pyruvate carboxy-lyase, encoded by PDC6 (YGR087C); evidence: experimental, PMID 1744053
2. 2 acetaldehyde => acetoin
   enzyme: acetoin synthase, encoded by PDC6 (YGR087C), PDC5 (YLR134W), PDC1 (YLR044C); evidence: experimental, PMID 6383467
3. H+ + pyruvate + acetaldehyde => acetoin + CO2
   enzyme: pyruvate decarboxylase, encoded by PDC6 (YGR087C), PDC5 (YLR134W), PDC1 (YLR044C); evidence: experimental, PMID 6383467

Genes (3): PDC5, PDC1, PDC6

This is the pathway pyruvate fermentation to acetoin III

Identifier: PWY3O-440
Synonyms: pyruvic acid fermentation to acetoin III
Pathway class: Pyruvate Fermentation to Acetoin
Part of: superpathway of acetoin and butanediol biosynthesis
Linked pathways: acetoin -> butanediol biosynthesis -> acetoin biosynthesis; pyruvate -> glycolysis I (from glucose 6-phosphate)
Evidence: experimental
References: PMID 16535224, 2404950, 6383467

Summary:
Many yeast and bacterial species ferment pyruvate to 2,3-butanediol via the intermediate, acetoin. Although acetoin is a flavorless compound, it is a precursor to some off-odor compounds, such as diacetyl, which can be unfavorable in beer and wine. Acetoin and 2,3-butanediol are both by-products of alcoholic fermentation by S. cerevisiae and other wine yeasts. Acetoin production during alcoholic fermentation depends on the yeast strain and other variables such as substrate and temperature (as reported in [PMID 16535224]). Wine yeasts with high fermentation power generally produce low acetoin levels and large amounts of ethanol and higher alcohols (alcohols with more than 2 carbons) (as reported in [PMID 16535224]).
